Caption: Metabolic pathways of entry of (A) glucose and (B) fructose into the glycolytic pathway of the CNS. GK, glucokinase; KHK, ketohexokinase; DHAP, dihypoxyacetone; Gald, glyceraldehyde.
Paper: Differential effects of central fructose and glucose on hypothalamic malonyl–CoA and food intake. Seung Hun Cha, et al. Proc Natl Acad Sci U S A. 2008 Nov 4;105(44):16871-16875. PMC2579345, F2
Pathway figure: Metabolic pathways of entry of (A) glucose and (B) fructose into the glycolytic pathway of the CNS
